Organism: Homo sapiens
Source: UniProt family, family

Members (3):
1. SNRPD1, SNRPD2, SNRPD3

Category: SnRNP core protein